GMP biosynthesis in Lactobacillus delbrueckii subsp. bulgaricus (strain ATCC BAA-365 / Lb-18)

Class: Purine metabolism

Sub-pathway: GMP from XMP (L-Gln route)
Step 1 of 1: GMP synthase [glutamine-hydrolyzing], gene guaA (LBUL_0252), UniProt Q04CA4, EC 6.3.5.2
  XMP + L-glutamine + ATP + H2O = GMP + L-glutamate + AMP + diphosphate + 2 H(+) [RHEA:11680]
  Function: Catalyzes the synthesis of GMP from XMP.
  Evidence for the pathway: by sequence model
